3',5'-cyclic-nucleotide phosphodiesterase 2 (PDE2, YOR360C, UniProt P06776); also called PDEase 2, High-affinity cAMP phosphodiesterase

Organism: Saccharomyces cerevisiae S288C
EC: 3.1.4.53
Location: Cytoplasmic
General function: Involved in catalytic activity
Specific function: Controls the level of cAMP in yeast cells, together with the low-affinity cAMP phosphodiesterase (PDE1)

Reactions:
3',5'-cyclic AMP + water => Adenosine monophosphate + hydron
3',5'-cyclic dAMP + water => dAMP + hydron
water + 3',5'-cyclic IMP => Inosinic acid + hydron
water + 3',5'-cyclic GMP => Guanosine monophosphate + hydron
water + 3',5'-cyclic CMP => Cytidine monophosphate + hydron

Pathways:
Purine metabolism (ec00230)

Metabolites:
3',5'-cyclic AMP; Adenosine monophosphate; Cyclic AMP; Guanosine monophosphate; Inosinic acid; Cytidine monophosphate; dAMP; 3',5'-cyclic dAMP; 3',5'-cyclic IMP; 3',5'-cyclic GMP; 3',5'-cyclic CMP; hydron; water

Gene Ontology:
Function: phosphoric diester hydrolase activity; cyclic-nucleotide phosphodiesterase activity; 3',5'-cyclic-nucleotide phosphodiesterase activity; catalytic activity; hydrolase activity; hydrolase activity, acting on ester bonds; phosphoric ester hydrolase activity
Process: biological regulation; regulation of biological process; regulation of cellular process; signal transduction

References:
PMID 3025832, PMID 9169874, PMID 14562106